EC 2.1.1.364: [histone H3]-lysine(4) N-methyltransferase

Reaction catalysed:
- L-lysyl(4)-[histone H3] + S-adenosyl-L-methionine = N(6)-methyl-L-lysyl(4)-[histone H3] + S-adenosyl-L-homocysteine + H(+)
Comments:
- This entry describes enzymes that catalyze a single methylation of the L-lysine(4) residue of histone H3 (H3K4), generating a monomethylated form.
- This modifications influence the binding of chromatin-associated proteins and result in gene activation or suppression.
- Some enzymes that catalyze this reaction continue to generate a trimethylated form; these enzymes are classified under EC 2.1.1.354.
Class: Transferases (EC 2.-.-.-) > Transferring one-carbon groups (EC 2.1.-.-) > Methyltransferases (EC 2.1.1.-)
Rhea reactions: L-lysyl(4)-[histone H3] + S-adenosyl-L-methionine = N(6)-methyl-L-lysyl(4)-[histone H3] + S-adenosyl-L-homocysteine + H(+) (RHEA:60264)

Swiss-Prot proteins (21 in 7 organisms):
- Caenorhabditis elegans: set-17 (A0A163UT06)
- Danio rerio (Zebrafish) (Brachydanio rerio): setd7 (Q6DHG0)
- Halocynthia roretzi (Sea squirt) (Cynthia roretzi): setd7 (Q7Z0G7)
- Homo sapiens (Human): KMT2A (Q03164), KMT2B (Q9UMN6), KMT2C (Q8NEZ4), KMT2D (O14686), SETD1A (O15047), SETD1B (Q9UPS6), SETD4 (Q9NVD3), SETD7 (Q8WTS6)
- Mus musculus (Mouse): Kmt2a (P55200), Kmt2b (O08550), Kmt2c (Q8BRH4), Kmt2d (Q6PDK2), Setd1a (E9PYH6), Setd1b (Q8CFT2), Setd4 (P58467), Setd7 (Q8VHL1)
- Oryza sativa subsp. japonica (Rice): TRX1 (Q6K431)
- Xenopus tropicalis (Western clawed frog) (Silurana tropicalis): setd7 (Q4QQN5)
